Regulation of cytoskeletal remodeling and cell spreading by IPP complex components

Organism: Homo sapiens
Source: Reactome R-HSA-446388

The PINCH-ILK-Parvin complexes function in transducing diverse signals from ECM to intracellular effectors. Interacting partners for components of these complexes have been identified, a number of which regulate and/or mediate its functions in cytoskeletal remodeling and cell spreading (reviewed in Wu, 2004).
PMID: 15246679

Parent pathway: Cell-extracellular matrix interactions

Steps (the source gives no order):

Step 1. PARVB/Affixin interacts with alpha PIX
Equation: ARHGEF6 + PARVB → ParvB/Affixin:Alpha-Pix
Location: cytosol
The Rho GTPases, Cdc42 and Rac1, play critical roles in cell migration by integrating cell-substrate adhesion and actin polymerization. PARVB/affixin appears to participate in the activation of Rac and Cdc42 by associating with alpha PIX through its CH1 domain (Mishima et al., 2004; Rosenberger et al., 2005). This activity of PARVB/affixin could promote the polymerization of actin through the activation of downstream effectors of Rac1/Cdc42, including WASP-Arp2/3 and Mena/VASP. Alpha-PIX, ILK and PARVB can be found at the leading edge of spreading cells (Rosenberger et al., 2005 ), and it is likely that activation of Rac1 and Cdc42 at the lamellipodia in some cells is stimulated by interactions of aPIX with PARVB and regulated by interaction of ILK and PARVB (see Sepulveda and Wu, 2005 ).
Where:
  ParvB/Affixin:Alpha-Pix = complex of ARHGEF6, PARVB
PMID: 15005707, 16314921, 12499396

Step 2. PARVA associates with Paxillin
Equation: PXN [plasma membrane] + PARVA [cytosol] → PARVA:Paxillin [plasma membrane]
The focal adhesion protein alpha-parvin, interacts with paxillin, through the C-terminal CH-containing fragment of the alpha-parvin and paxillin LD motif (Wang et al., 2008; Lorenz et al., 2008). This interaction likely contributes to the localization of the PINCH-ILK-parvin complexes to focal adhesions.
Where:
  PARVA:Paxillin = complex of PXN, PARVA
PMID: 18940607, 18508764

Step 3. Association of PARVA with TESK1
Equation: PARVA + TESK1 → PARVA:TESK1
Location: cytosol
The association of PARVA with TESK1 appears to suppress cell spreading (Lalonde et al. 2005). TESK1 can phosphorylate cofilin and promote F-actin polymerization and cell spreading (Tsumura et al., 2005 ; Toshima et al., 2001; Leeksma et al., 2002). PARVA associates with testicular protein kinase 1 (TESK1) and inhibits its activity (Lalonde et al. 2005).
Where:
  PARVA:TESK1 = complex of PARVA, TESK1
PMID: 15817463, 11555644, 12027893, 15584898

Step 4. PARVB interacts with Alpha-actinin
Equation: ACTN1 + PARVB → PARVB:alpha actinin
Location: cytosol
PARVB interacts with the actin cross-linking protein Alpha-actinin (Yamaji et al. 2004). The ILK-PARVB complex may serve as an integrin-anchoring site for alpha-actinin and thereby mediate integrin signaling to alpha-actinin, which has been shown to play an important role in actin polymerization at focal adhesions (Yamaji et al., 2004).
Where:
  PARVB:alpha actinin = complex of ACTN1, PARVB
PMID: 15159419

Step 5. Rsu-1 interacts with Pinch1
Equation: LIMS1 + RSU1 → Rsu-1:Pinch1 complex
Location: cytosol
The Ras suppressor, Rsu-1, interacts with the LIM 5 domain of PINCH1 (but not PINCH2) and may inhibit cell migration by stabilizing the Pinch-ILK-parvin adhesion complex (Dougherty et al., 2008; Kadrmas et al., 2004).
Where:
  Rsu-1:Pinch1 complex = complex of LIMS1, RSU1
PMID: 15596544, 18436335

Participating genes (8): ACTN1, ARHGEF6, LIMS1, PARVA, PARVB, PXN, RSU1, TESK1